Regulon: RDS2 regulon
Organism: Saccharomyces cerevisiae S288c
Source: YEASTRACT+
Targets: 584 genes: 224 with DNA binding evidence, 387 with expression evidence, 27 with both
Sign: positive means that the factor raises the gene's expression
Systematic name: YPL133C
Product: gluconeogenesis transcription factor RDS2

ChIP (direct evidence; Soontorngun 2007, PMID 17875938). Strain S288c. Condition: Growth in YPD growth medium with 2% glucose as carbon source. Genes bound (31):
VID24, KGD2, SDH4, PRB1, RME1, LSC2, OPI1, COX6, HXT9, CYC1, SFC1, TOR2, HAP4, MAE1, PCK1, PDC1, SPT8, ERG3, ACS2, IDP2, FBP1, GID8, ICY1, MLS1, AQR1,
CIT1, PFK27, ZEO1, TKL1, YAT1, SIP4

Chip-on-chip (direct evidence; Soontorngun 2007, PMID 17875938). Strain S288c. Genes bound (20):
SND3, BMT2, MAK5, GLT1, UGA3, PBP4, PRP28, PEX5, SNA2, HHY1, PEA2, SPI1, YHR054C, CUP1-2, TFA1, YMR194C-A, PET9, YBL029W, ATP3, QDR3

Chip-on-chip (direct evidence; Soontorngun 2012, PMID 22687600). Strain S288c. Condition: YPD medium; mid-log phase. Genes bound (8):
HXT3, SNA2, OCA5, WSC4, UTH1, CCW12, SUN4, YAL037W

ChIP (direct evidence; Soontorngun 2012, PMID 22687600). Strain S288c. Condition: YEP medium + 2%glycerol exponential phase. Genes bound (2):
LSC2, FBP1

ChIP-exo (direct evidence; Holland 2019, PMID 30976803). Strain CEN.PK 113-5D. Condition: Cells were cultivated in chemostats in anaerobic glucose limited medium with a dilution rate of 0.1 h-1 at 30.C. Samples were collected after steady state was achieved for 48-60 h. Genes bound (20):
VID24, SND3, ADR1, SNA2, PRB1, SOM1, GLY1, MDJ1, SDS23, LSC2, VHR1, IMA5, MAE1, PCK1, TPO1, FBP1, RPM2, AQR1, YBL029C-A, SPO24

ChIP-exo (direct evidence; Holland 2019, PMID 30976803). Strain CEN.PK 113-5D. Condition: Cells were cultivated in chemostats in nitrogen limited medium with a dilution rate of 0.1 h-1 at 30.C. Samples were collected after steady state was achieved for 48-60 h. Genes bound (9):
VID24, SND3, SNA2, PRB1, SOM1, PCK1, FBP1, AQR1, YBL029C-A

ChIP-exo (direct evidence; Rossi 2021, PMID 33692541). Strain BY4741. Condition: YPD medium, 25.C. Genes bound (5):
VID24, SND3, TEF2, ESL2, PCK1

ChiP-chip (direct evidence; PMID 38109318). Strain BY4741. Condition: YP Ethanol medium. Genes bound (22):
YDR095C, API2, SOM1, GAT1, PUS2, OLE1, BRP1, CYC1, PTK1, HAP4, MAE1, PCK1, PDC1, FBP1, AQR1, CIT1, GUP2, YPL062W, LCL1, GLN1, GDB1, ATP3

EMSA (direct evidence; PMID 38109318). Condition: in vitro. Genes bound (3):
HAP4, PDC1, FBP1

Chip-on-chip (direct evidence; Soontorngun 2012, PMID 22687600). Strain S288c. Condition: YEP medium + 2%glycerol exponential phase. Genes bound (171):
VID24, YPC1, PHO89, HSP30, PRR2, KNH1, STP4, RPN4, SED1, GIS1, YDR133C, KGD2, ADR1, PRP28, PEX5, YAP6, TLD1, RSC3, MRPL35, HXT6, SDH6, ARO10, PSP1, PRB1, HHY1,
GLY1, PMP2, UBC8, SPI1, FRS2, GAT1, MDJ1, QCR6, SUT1, TOS8, PYC1, SDS23, OLE1, PMA1, RPS25A, TAM41, FMP48, YGR067C, MPC3, MGA1, RIE1, TNA1, RIM4, OPI1, ERG11,
LAM4, LRP1, HXT5, STB5, RPI1, RGI2, HXT8, NCA3, ASF1, SFC1, ATP2, BAT2, JEN1, MNN4, FAT3, HAP4, ASK1, SFK1, MMO1, IXR1, MAE1, YKR041W, YKR075C, SRP40, PTR2,
ESL2, TPO1, PDC1, SPT8, ERG3, YLR152C, ACS2, IDP2, DUS3, SFP1, RPM2, ATP18, PLB1, HXT2, SOK2, MSN2, MCM1, MOT3, ISF1, GID8, NDE1, YMR194C-A, HOR7, FET4, ZWF1,
PDR16, RPS3, MDG1, MPF1, ESBP6, DCP2, MLS1, AQR1, CIT1, ATO2, ACC1, TIM23, FRE4, PFK27, ZEO1, PHM7, DDR2, HTZ1, PLB3, HMS1, YOR082C, LPX1, GAC1, WTM1, PAC1,
TPO4, MOD5, FAA1, YOR342C, TYE7, PUT4, CIN1, MSC6, DIP5, CUP9, IDI1, HOS3, ALD6, SUR1, LGE1, LEE1, SKS1, RMI1, IRC15, GLN1, YPR063C, TKL1, YPR148C, NCE102, AQY1,
YAT1, PRX1, COR1, YBL044W, ECM13, PET9, ACH1, ATP3, QDR3, REG2, YBR053C, TIP1, YBR182C-A, YDR524C-B, YGL007C-A, YIR018C-A, GIP2, CMC4, YOR032W-A, YOR316C-A, SPO24

ChIP-exo (direct evidence; Holland 2019, PMID 30976803). Strain CEN.PK 113-5D. Condition: Cells were cultivated in chemostats in ethanol limited medium with a dilution rate of 0.1 h-1 at 30.C. Samples were collected after steady state was achieved for 48-60 h. Genes bound (37):
VID24, SND3, ADR1, ATO3, SNA2, PRB1, SOM1, GLY1, MDJ1, SDS23, GSC2, LSC2, VHR1, IMA5, SFC1, NNK1, MAE1, PCK1, TPO1, SPT8, ERG3, FBP1, MSN2, GID8, GAT2,
DCP2, MLS1, AQR1, MDH2, TRM13, MDY2, SHR5, HTZ1, SUR1, PRX1, YBL029C-A, SPO24

ChIP-exo (direct evidence; Holland 2019, PMID 30976803). Strain CEN.PK 113-5D. Condition: Cells were cultivated in chemostats in respiratory glucose limited medium with a dilution rate of 0.1 h-1 at 30.C. Samples were collected after steady state was achieved for 48-60 h. Genes bound (42):
VID24, SND3, SIT4, ADR1, TLD1, ATO3, SNA2, PRB1, SOM1, GLY1, MDJ1, SDS23, GSC2, LSC2, VHR1, IMA5, SFC1, NNK1, MAE1, PCK1, TPO1, SPT8, ERG3, FBP1, RPM2,
MSN2, GID8, GAT2, DCP2, MLS1, AQR1, MDH2, TRM13, MDY2, SHR5, ZEO1, PHM7, HTZ1, SUR1, PRX1, YBL029C-A, SPO24

Northern blot - wt vs TF mutant (indirect evidence; Akache 2002, PMID 11943786). Strain S288c. Condition: Exponential-phase cells cultivated in SC medium. Genes positively regulated (2):
PDR16, PDR5

Microarray analysis - wt vs TF mutant (indirect evidence; Reimand 2010, PMID 20385592). Strain S288c. Condition: YPD medium; mid-log phase. Genes negatively regulated (1):
ABP140

RT-PCR - wt vs TF mutant (indirect evidence; Soontorngun 2012, PMID 22687600). Strain S288c. Condition: YEP medium + 2%glycerol exponential phase. Genes positively regulated (2):
PCK1, SIP4

Microarray analysis - WT vs TF Deletion (indirect evidence; Reimand 2010, PMID 20385592). Strain BY4741; S288C; R1158. Condition: Standard YPD conditions Dataset ewxtracted from The Longhorn Array Database (LAD). Transcription factor gene deletion. Genes negatively regulated (209):
TIM12, VID24, SEC66, ERV15, GPX2, DUT1, RIB5, MIC12, MRPL37, SPB1, GRX1, BUD3, RIM1, AHC2, HMRA1, YCR097W-A, RPL35A, RPL41A, RPL35B, RPL41B, RPP1A, RPL31A, RPS29B, USO1, EMC10,
AIM7, SSS1, HTA1, RKM4, PHM6, TIM11, FRQ1, LSM6, YDR396W, NCB2, RPS17B, GUK1, MFA1, RPL27B, VPS72, RPL37B, SMT3, MNN1, SBH2, MXR1, ISD11, ALD5, RPL23B, RPS26B, LSM5,
RPL22B, STE2, BUD27, RPL29, RPS26A, RPL28, YGL102C, SPC105, MMS2, RPB9, AGA2, RPL24A, LEU1, RPL26B, ACB1, SPT4, YGR064W, YGR114C, RPS23A, RPL24B, TRX2, RSM27, PXR1, RPL14B, TIM10,
RPL27A, RPS27B, CUP1-1, NOP10, LRP1, SPL2, RPL42B, RPC10, BAT1, RPL40A, RRT14, EMC5, FAF1, BAR1, URM1, BUD19, ALB1, RPA12, RPL43B, TIM8, URA1, STE6, YKT6, EBP2, ELF1,
RPS27A, OAC1, UTP11, YKL069W, YKL030W, MAE1, SFT1, MRP17, DID2, RPS21A, TRX1, FCF2, RPL22A, BUD28, SPC3, YLR125W, SMD3, RPS31, RPL37A, TOP3, TMA7, RPS30A, SEC72, RPS25B, GAS2,
RPL26A, DIC1, YLR349W, RPS29A, URA4, RPN13, YML108W, PML39, ATP18, BET5, SPC2, RPS18B, RPS17A, MRPL39, IOC4, TVP18, SDD2, YMR158C-A, RPL36A, RPS10B, TIF11, KRI1, ATX1, SUI1, MRX7,
RPL42A, YNL150W, PGA2, LSM7, YNL146W, SRV2, NOP15, YNL089C, TOM7, AQR1, HHF2, HUB1, NOP8, RIB4, RPL25, MDH2, ZEO1, ATP19, TSR3, HSP10, TOM6, BUD21, OST2, RPS30B, TOA1,
RPB10, YOR225W, ISU2, RPL33B, TMA16, RBL2, YOR277C, RDL1, RRP36, RPS10A, RRG7, YOR309C, SNX3, RPS12, YAR1, CHP1, RTC6, NOP53, RPL33A, YPL142C, YPL044C, NOP4, ATP20, RPL43A, FCY1,
POP5, SRO77, YBL028C, LSM2, POP8, HTA2, HHF1, YBR053C, PRP6

Microarray analysis - WT vs TF Deletion (indirect evidence; Reimand 2010, PMID 20385592). Strain BY4741; S288C; R1158. Condition: Standard YPD conditions Dataset ewxtracted from The Longhorn Array Database (LAD). Transcription factor gene deletion. Genes positively regulated (173):
TEF2, ADH5, SSE2, PGI1, HMLALPHA1, FUS1, LEU2, ILV6, ADY2, YCR013C, MATALPHA1, SOL2, ADY3, BDF2, GAL3, RPL4B, SED1, GIS1, HSP42, NUP42, EXG2, ATO3, JIP4, SAM2, PRB1,
URA3, PMI40, SAH1, OXA1, TUB2, DUG1, HAP2, VRG4, GPG1, MF(ALPHA)2, YGR137W, RSR1, CYS4, RTS3, TYS1, CRH1, TDH3, ENO1, SCW4, BGL2, AIM17, THR1, SLT2, DMA1, CHS7,
DSE2, ENO2, GPI16, ERG9, IMD2, SUC2, RRD1, PRM5, LYS1, HSP150, CIS3, YAK1, YJL027C, SAG1, TDH2, YJR020W, UTR1, MIR1, TDA4, STE24, ATP2, PMT4, BAT2, STE3, YKL177W,
PIR1, TEF4, IXR1, YKR012C, PRY2, UTH1, PTR2, POM33, PSR1, AFB1, YLR041W, ERG3, SHM2, FRS1, YPS3, YLR177W, SAM1, TUB4, YLR302C, MET17, MID2, YLR339C, RPP0, ELO3, YLR374C,
YLR379W, CCW14, IMD3, MRPL4, ERG13, NDI1, TUB1, ISF1, ADE17, GAS3, ESC1, FMP42, ADH2, ERR3, KRE1, TOS6, PRM1, LAP3, YNL190W, TDA7, YNL057W, POR1, CRZ1, AGA1, YNR071C,
MDY2, ADH1, LDS2, SLG1, CYT1, MSA1, LPX1, OST3, SME1, SRL1, YOR248W, PYK2, MEK1, FIT2, FEX1, ERR1, ERR2, YPL247C, USV1, TPK2, MF(ALPHA)1, SVS1, RDS2, SSU1, RLM1,
GPI2, DIG1, CAM1, SMA1, CMR3, TEF1, GLD1, LOA1, BET2, FUN26, CYS3, MDM10, BNA4, HEK2, PET9, IPP1, RPL4A, TIP1, TDH1, IMP21, YIL082W-A, LYS21, YAL069W
